nanCMS
Escherichia coli K-12 MG1655, RegulonDB 14.5

Location: 4536614-4539501, reverse strand
Promoter sequences: the transcription start is the capital letter

Genes in order:
1. nanC (b4311): N-acetylneuraminate outer membrane channel
2. nanM (b4310): N-acetylneuraminate mutarotase
3. nanS (b4309): N-acetyl-9-O-acetylneuraminate esterase

Transcription units:
- nanS. Weak evidence.
- nanC. Weak evidence.
- nanC, nanM, nanS, from promoter nanCp, start -427 from nanC, sequence aattgcaaatctggttttgttgtatggattgcgtgatttttgatctggtataacaggtatAaaggtgcaccaagatagtca; activated by CRP-cyclic-AMP; repressed by NagC, NanR. Weak evidence, PMID 23935044.
- nanC, nanM, from promoter nanCp, start -427 from nanC, sequence aattgcaaatctggttttgttgtatggattgcgtgatttttgatctggtataacaggtatAaaggtgcaccaagatagtca; activated by CRP-cyclic-AMP; repressed by NagC, NanR. Weak evidence.
